Organism: Homo sapiens

Regulation collected from pathway and interaction resources:
AHCYL1 (S-adenosylhomocysteine hydrolase-like protein 1) inhibits [this gene product] [SIGNOR; PMID 19224921]
AHCYL2 (S-adenosylhomocysteine hydrolase-like protein 2) inhibits [this gene product] [SIGNOR; PMID 19224921]
CPSF1+CPSF2+CPSF3+CPSF4+FIP1L1 complex activates [this gene product] [SIGNOR; PMID 14749727]

Intercellular roles and location: intracellular, transmembrane

Target: PAPOLB
Identifier: Q9NRJ5
Protein name: Poly(A) polymerase beta